1-deoxy-D-xylulose 5-phosphate biosynthesis in Prochlorococcus marinus (strain MIT 9515)

Class: Metabolic intermediate biosynthesis

Sub-pathway: 1-deoxy-D-xylulose 5-phosphate from D-glyceraldehyde 3-phosphate and pyruvate
Step 1 of 1: 1-deoxy-D-xylulose-5-phosphate synthase, gene dxs (P9515_09901), UniProt A2BWN6, EC 2.2.1.7
  D-glyceraldehyde 3-phosphate + pyruvate + H(+) = 1-deoxy-D-xylulose 5-phosphate + CO2 [RHEA:12605]
  Cofactors: Mg(2+), thiamine diphosphate
  Evidence for the pathway: by sequence model
